2 archaeol + 2 AH2 + 4 S-adenosyl-L-methionine = glycerol dibiphytanyl glycerol tetraether + 4 5'-deoxyadenosine + 4 L-methionine + 2 A + 4 H(+)
Rhea reaction RHEA:74683

Left side:
- 2 x archaeol [2,3-di-O-phytanyl-sn-glycerol]: CHEBI:34227; formula C43H88O3, charge 0; SMILES CC(C)CCC[C@@H](C)CCC[C@@H](C)CCC[C@@H](C)CCOC[C@@H](CO)OCC[C@H](C)CCC[C@H](C)CCC[C@H](C)CCCC(C)C
- 2 x AH2 [hydrogen donor]: CHEBI:17499; formula H2R, charge 0; SMILES [H]*[H]
- 4 x S-adenosyl-L-methionine [S-adenosyl-L-methionine zwitterion]: CHEBI:59789; formula C15H23N6O5S, charge 1; SMILES C[S+](CC[C@H]([NH3+])C(=O)[O-])C[C@H]1O[C@@H](n2cnc3c(N)ncnc32)[C@H](O)[C@@H]1O
Right side:
- glycerol dibiphytanyl glycerol tetraether: CHEBI:194021; formula C86H172O6, charge 0; SMILES CC1CCC[C@@H](C)CCC[C@@H](C)CCC[C@@H](C)CCOC[C@@H](CO)OCC[C@H](C)CCC[C@H](C)CCC[C@H](C)CCCC(C)CCC(C)CCC[C@@H](C)CCC[C@@H](C)CCC[C@@H](C)CCOC[C@@H](CO)OCC[C@H](C)CCC[C@H](C)CCC[C@H](C)CCCC(C)CC1
- 4 x 5'-deoxyadenosine: CHEBI:17319; formula C10H13N5O3, charge 0; SMILES C[C@H]1O[C@@H](n2cnc3c(N)ncnc32)[C@H](O)[C@@H]1O
- 4 x L-methionine [L-methionine zwitterion]: CHEBI:57844; formula C5H11NO2S, charge 0; SMILES CSCC[C@H]([NH3+])C(=O)[O-]
- 4 x H(+) [hydron]: CHEBI:15378; formula H, charge 1; SMILES [H+]
- 2 x A [hydrogen acceptor]: CHEBI:13193; formula R, charge 0; SMILES *
Reaction SMILES (left to right): CC(C)CCC[C@@H](C)CCC[C@@H](C)CCC[C@@H](C)CCOC[C@@H](CO)OCC[C@H](C)CCC[C@H](C)CCC[C@H](C)CCCC(C)C.CC(C)CCC[C@@H](C)CCC[C@@H](C)CCC[C@@H](C)CCOC[C@@H](CO)OCC[C@H](C)CCC[C@H](C)CCC[C@H](C)CCCC(C)C.[H]*[H].[H]*[H].C[S+](CC[C@H]([NH3+])C(=O)[O-])C[C@H]1O[C@@H](N2C=NC3=C2N=CN=C3N)[C@H](O)[C@@H]1O.C[S+](CC[C@H]([NH3+])C(=O)[O-])C[C@H]1O[C@@H](N2C=NC3=C2N=CN=C3N)[C@H](O)[C@@H]1O.C[S+](CC[C@H]([NH3+])C(=O)[O-])C[C@H]1O[C@@H](N2C=NC3=C2N=CN=C3N)[C@H](O)[C@@H]1O.C[S+](CC[C@H]([NH3+])C(=O)[O-])C[C@H]1O[C@@H](N2C=NC3=C2N=CN=C3N)[C@H](O)[C@@H]1O>>CC1CCC[C@@H](C)CCC[C@@H](C)CCC[C@@H](C)CCOC[C@@H](CO)OCC[C@H](C)CCC[C@H](C)CCC[C@H](C)CCCC(C)CCC(C)CCC[C@@H](C)CCC[C@@H](C)CCC[C@@H](C)CCOC[C@@H](CO)OCC[C@H](C)CCC[C@H](C)CCC[C@H](C)CCCC(C)CC1.C[C@H]1O[C@@H](N2C=NC3=C(N)N=CN=C32)[C@H](O)[C@@H]1O.C[C@H]1O[C@@H](N2C=NC3=C(N)N=CN=C32)[C@H](O)[C@@H]1O.C[C@H]1O[C@@H](N2C=NC3=C(N)N=CN=C32)[C@H](O)[C@@H]1O.C[C@H]1O[C@@H](N2C=NC3=C(N)N=CN=C32)[C@H](O)[C@@H]1O.CSCC[C@H]([NH3+])C(=O)[O-].CSCC[C@H]([NH3+])C(=O)[O-].CSCC[C@H]([NH3+])C(=O)[O-].CSCC[C@H]([NH3+])C(=O)[O-].*.*.[H+].[H+].[H+].[H+]
Status: approved, chemically balanced.
Specific form of: 2 a 2,3-di-O-phytanyl-sn-glycerophospholipid + 2 AH2 + 4 S-adenosyl-L-methionine = a glycerol dibiphytanyl glycerol tetraether phospholipid + 4 5'-deoxyadenosine + 4 L-methionine + 2 A + 4 H(+) (RHEA:74691)

Literature: PMID:35318330
